Organism: Yersinia pestis bv. Antiqua (strain Antiqua)

Sub-pathway: L-tryptophan from chorismate
Step 2 of 5: Anthranilate phosphoribosyltransferase, gene trpD (YPA_1566), UniProt Q1C7P0, EC 2.4.2.18
  N-(5-phospho-beta-D-ribosyl)anthranilate + diphosphate = 5-phospho-alpha-D-ribose 1-diphosphate + anthranilate [RHEA:11768]
  Cofactors: Mg(2+)
  Function: Catalyzes the transfer of the phosphoribosyl group of 5-phosphorylribose-1-pyrophosphate (PRPP) to anthranilate to yield N-(5'-phosphoribosyl)-anthranilate (PRA).
  Evidence for the pathway: by sequence model
Step 5 of 5: Tryptophan synthase alpha chain, gene trpA (YPA_1563), UniProt Q1C7P3, EC 4.2.1.20
  (1S,2R)-1-C-(indol-3-yl)glycerol 3-phosphate + L-serine = D-glyceraldehyde 3-phosphate + L-tryptophan + H2O [RHEA:10532]
  Function: The alpha subunit is responsible for the aldol cleavage of indoleglycerol phosphate to indole and glyceraldehyde 3-phosphate.
  Evidence for the pathway: by sequence model
Step 5 of 5: Tryptophan synthase beta chain, gene trpB (YPA_1564), UniProt Q1C7P2, EC 4.2.1.20
  (1S,2R)-1-C-(indol-3-yl)glycerol 3-phosphate + L-serine = D-glyceraldehyde 3-phosphate + L-tryptophan + H2O [RHEA:10532]
  Cofactors: pyridoxal 5'-phosphate
  Function: The beta subunit is responsible for the synthesis of L-tryptophan from indole and L-serine.
  Evidence for the pathway: by sequence model

Pathway: L-tryptophan biosynthesis (amino-acid biosynthesis) in Yersinia pestis bv. Antiqua (strain Antiqua).
